heme degradation III (MetaCyc pathway; reactions matched in BKMS-react)

1. protoheme + 3 reduced acceptor + 3 O2 = biliverdin-IX-delta + CO + Fe2+ + 3 acceptor + 3 H2O
   enzyme: heme oxygenase (biliverdin-IX-beta and delta-forming) (EC 1.14.99.58)
   note: natural substrates, generic
   ids: MetaCyc RXN-18339; BRENDA BR52152
2. protoheme + 3 reduced acceptor + 3 O2 = biliverdin-IX-beta + CO + Fe2+ + 3 acceptor + 3 H2O
   enzyme: heme oxygenase (biliverdin-IX-beta and delta-forming) (EC 1.14.99.58)
   note: natural substrates, generic
   ids: MetaCyc RXN-18338; BRENDA BR52153
Gene names in square brackets are Swiss-Prot proteins with that EC number.